Curated chemical-gene interactions, Comparative Toxicogenomics Database
Organism: Rattus norvegicus

Effects on cell and tissue processes:
- the compound results in decreased positive regulation of mitochondrial electron transport, NADH to ubiquinone, in Brain, Mitochondria (PMID 27510327)

Compound: 3,3'-dipropylthiacarbocyanine (MeSH C091791)
